MNXR102572: Phosphatidylglycerol phosphate phosphatase (n-C18 3)

Reaction: Phosphatidylglycerol (dioctadec-6-9-12-trienoyl, n-C18 3) + phosphate = Phosphatidylglycerophosphate (dioctadec-6-9-12-trienoyl, n-C18 3) + H2O
Not balanced or not checked.
Compounds:
- Phosphatidylglycerol (dioctadec-6-9-12-trienoyl, n-C18 3) (MNXM147281; biggM:pg183_6_9_12)
- phosphate (MNXM9; chebi:43474), HO4P, charge -2, SMILES [H]OP(=O)([O-])[O-]
- Phosphatidylglycerophosphate (dioctadec-6-9-12-trienoyl, n-C18 3) (MNXM148430; biggM:pgp183_6_9_12)
- H2O (WATER; mnx:WATER), H2O, charge 0, SMILES [H]O[H]

The same reaction in each source database:
- BiGG PGPP183_6_9_12 (Phosphatidylglycerol phosphate phosphatase (n-C18 3)): Phosphate + Phosphatidylglycerol (dioctadec-6-9-12-trienoyl, n-C18 3) = H2O H2O + Phosphatidylglycerophosphate (dioctadec-6-9-12-trienoyl, n-C18 3)
